Organism: Cryptosporidium parvum Iowa II
Source: Library of Apicomplexan Metabolic Pathways (LAMP)

Enzymes:
- [methionine synthase] reductase; EC Number: 1.16.1.8; Gene id: cgd4_1330
- S-adenosylmethionine-dependent methyltransferase; EC Number: 2.1.1.-; Gene id: cgd1_2680
- Homocysteine S-methyltransferase; EC Number: 2.1.1.10; Gene id: Missing in annotation
- Methionine adenosyl transferase; EC Number: 2.5.1.6; Gene id: cgd7_2650
- Adenosylhomocysteinase; EC Number: 3.3.1.1; Gene id: cgd3_80
- Met-tRNA ligase; EC Number: 6.1.1.10; Gene id: cgd8_3460
- tRNA binding protein; EC Number: none; Gene id: cgd4_3880
- other listed genes: cgd3_4135, cgd7_4955
- DNA (cytosine-5-)-methyltransferase; EC Number: 2.1.1.37; Gene id: cgd4_3740
- DNA (cytosine-5-)-methyltransferase; EC Number: 2.1.1.37; Gene id: cgd5_2100

This is the pathway Methionine metabolism

Methionine, an essential amino acid in humans is also essential to all apicomplexans and need to be salvaged from the host. The methionine metabolism pathway in Cryptosporidia is essential for providing S-adenosylmethionine, the methyl group donor in various reactions. A metabolic capability which is present in Plasmodium falciparum and absent in Coccidia including Cryptosporidia is the synthesis of polyamines such as spermine and spermidine. This has been incorporated with methionine metabolism in MPMP (methionine and polyamine metabolism). The genes coding for the enzymes ornithine decarboxylase, arginine decarboxylase and spermine/spermidine synthase are absent in the genomes of Cryptosporidia. Polyamine oxidase and spermine/spermidine N-acetyltransferase (SSAT) enzymes are present in Cryptosporidia genomes as in other Coccidia. The activities of arginine decarboxylase, spermine N-acetyltransferase and spermidine N-acetyltransferase were detected in Cryptosporidium parvum extracts although ornithine decarboxylase was not experimentally detected [1, 2]. This suggests the occurance of back conversion of putrescine from spermine salvaged from host.
List of genes annotated as tRNA-Met in C. parvum genome
Examples of adenosylmethionine-dependent methyltransferases in Cryptosporidium parvum genome

Sources and fates of metabolites:
- substrate Methionine, from Host
- product Adenosine, used in Purine metabolism
